ModelSEED biochemistry: EC 6.3.3

15 reactions.

RXN-10998.c (rxn21297): ATP + deferrioxamine G => PPi + AMP + H+ + deferrioxamine E. EC 6.3.3.-; MetaCyc RXN-10998
2-(Formamido)-N1-(5-phosphoribosyl)acetamidine cyclo-ligase (ADP-forming) (rxn02937): ADP + Phosphate + H+ + AIR => ATP + 5'-Phosphoribosylformylglycinamidine. EC 6.3.3.1; KEGG R04208; MetaCyc AIRS-RXN; BiGG ADE5_7_2, PRAIS; Rhea 23032, 23033, 23034, 23035; also called 2-(Formamido)-N1-(5-phosphoribosyl)acetamidine cyclo-ligase; 2-(formamido)-1-N-(5-phosphoribosyl)acetamidine cyclo-ligase (ADP-forming); 5'-aminoimidazole ribonucleotide synthetase; AIR synthetase
AIRS-RXN.d (rxn27693): ADP + Phosphate + H+ + AIR => ATP + 5'-Phosphoribosylformylglycinamidine. EC 6.3.3.1; KEGG R04208; MetaCyc AIRS-RXN; BiGG ADE5_7_2, PRAIS; Rhea 23032, 23033, 23034, 23035; also called 2-(Formamido)-N1-(5-phosphoribosyl)acetamidine cyclo-ligase; 2-(Formamido)-N1-(5-phosphoribosyl)acetamidine cyclo-ligase (ADP-forming); 2-(formamido)-1-N-(5-phosphoribosyl)acetamidine cyclo-ligase (ADP-forming); 2-(formamido)-N1-(5-phosphoribosyl)acetamidine cyclo-ligase (ADP-forming); obsolete duplicate of rxn02937, rxn32851
Phosphoribosylformylglycinamidine cyclo-ligase (rxn32851): ADP + Phosphate + H+ + AIR => ATP + 5'-Phosphoribosylformylglycinamidine. EC 6.3.3.1; KEGG R04208; MetaCyc AIRS-RXN; BiGG ADE5_7_2, PRAIS; Rhea 23032, 23033, 23034, 23035; also called 2-(Formamido)-N1-(5-phosphoribosyl)acetamidine cyclo-ligase; 2-(Formamido)-N1-(5-phosphoribosyl)acetamidine cyclo-ligase (ADP-forming); 2-(formamido)-1-N-(5-phosphoribosyl)acetamidine cyclo-ligase (ADP-forming); 2-(formamido)-N1-(5-phosphoribosyl)acetamidine cyclo-ligase (ADP-forming); obsolete duplicate of rxn02937, rxn27693
Phosphoribosylformylglycinamide Cyclo-ligase (rxn34056): ATP + 5'-Phosphoribosylformylglycinamidine <=> ADP + Phosphate + Chloroplastice 5-Aminoimidazole Ribonucleotide. EC 6.3.3.1; not balanced as written (CPDFORMERROR)
5-Formyltetrahydrofolate cyclo-ligase (ADP-forming) (rxn01653): ATP + 5-Formyltetrahydrofolate => ADP + Phosphate + 5-10-Methenyltetrahydrofolate. EC 6.3.3.2; KEGG R02301; MetaCyc 5-FORMYL-THF-CYCLO-LIGASE-RXN; BiGG FTHFCL, FTHFCLm; Rhea 10488, 10489, 10490, 10491; also called 5,10-methenyltetrahydrofolate synthetase; 5-formethyltetrahydrofolate cyclo-ligase; 5-formyltetrahydrofolate cyclo-ligase; 5-formyltetrahydrofolate cyclodehydrase
5-formyltetrahydrofolate cyclo-ligase (ADP-forming) (rxn18967): ATP + 5-Formyltetrahydrofolate => ADP + Phosphate + 5-10-Methenyltetrahydrofolate. EC 6.3.3.2; KEGG R02301; MetaCyc 5-FORMYL-THF-CYCLO-LIGASE-RXN; BiGG FTHFCL, FTHFCLm; Rhea 10488, 10489, 10490, 10491; also called 5,10-methenyltetrahydrofolate synthetase; 5-formethyltetrahydrofolate cyclo-ligase; 5-formyltetrahydrofolate cyclo-ligase; 5-formyltetrahydrofolate cyclodehydrase; obsolete duplicate of rxn01653, rxn32228
5-formyltetrahydrofolate cyclo-ligase (rxn32228): ATP + 5-Formyltetrahydrofolate => ADP + Phosphate + 5-10-Methenyltetrahydrofolate. EC 6.3.3.2; KEGG R02301; MetaCyc 5-FORMYL-THF-CYCLO-LIGASE-RXN; BiGG FTHFCL, FTHFCLm; Rhea 10488, 10489, 10490, 10491; also called 5,10-methenyltetrahydrofolate synthetase; 5-Formyltetrahydrofolate cyclo-ligase (ADP-forming); 5-formethyltetrahydrofolate cyclo-ligase; 5-formyltetrahydrofolate cyclo-ligase (ADP-forming); obsolete duplicate of rxn01653, rxn18967
unnamed reaction (rxn40763): ATP + N5-Formyl-THF-Glu-N <=> ADP + Phosphate + 5-10-METHENYL-THF-GLU-N. EC 6.3.3.2; MetaCyc 5-FORMYL-THF-CYCLO-LIGASE-RXN
7,8-Diaminononanoate:carbon-dioxide cyclo-ligase (rxn02277): ATP + CO2 + 7-8-Diaminononanoate <=> ADP + Phosphate + 3 H+ + Dethiobiotin. EC 6.3.3.3; KEGG R03182; MetaCyc DETHIOBIOTIN-SYN-RXN; BiGG BIO4, DBTS, DBTSr; Rhea 15805, 15806, 15807, 15808; also called 7,8-diaminononanoate:carbon-dioxide cyclo-ligase (ADP-forming); desthiobiotin synthase; dethiobiotin synthase; dethiobiotinsynthase
DETHIOBIOTIN-SYN-RXN.m (rxn27785): ATP + CO2 + 7-8-Diaminononanoate <=> ADP + Phosphate + 3 H+ + Dethiobiotin. EC 6.3.3.3; KEGG R03182; MetaCyc DETHIOBIOTIN-SYN-RXN; BiGG BIO4, DBTS, DBTSr; Rhea 15805, 15806, 15807, 15808; also called 7,8-Diaminononanoate:carbon-dioxide cyclo-ligase; 7,8-diaminononanoate:carbon-dioxide cyclo-ligase (ADP-forming); desthiobiotin synthase; dethiobiotin synthase; obsolete duplicate of rxn02277
L-N2-(2-carboxyethyl)arginine cyclo-ligase (AMP-forming) (rxn03764): ATP + L-N2-(2-Carboxyethyl)arginine => PPi + AMP + H+ + Deoxyamidinoproclavaminate. EC 6.3.3.4; KEGG R05467; MetaCyc 6.3.3.4-RXN; Rhea 23620, 23621, 23622, 23623; also called (carboxyethyl)arginine beta-lactam-synthase; L-2-N-(2-carboxyethyl)arginine cyclo-ligase (AMP-forming)
O-ureido-D-serine cyclo-ligase (D-cycloserine-forming) (rxn40263): H2O + ATP + O-Ureido-D-serine => ADP + Phosphate + CO2 + NH3 + Cycloserine. EC 6.3.3.5; KEGG R10470; MetaCyc RXN-14460; Rhea 36711, 36712, 36713, 36714
RXN-8948.c (rxn25259): ATP + (2S,5S)-trans-Carboxymethylproline => PPi + AMP + H+ + (3S,5S)-Carbapenam-3-carboxylate. EC 6.3.3.6; KEGG R10556; MetaCyc RXN-8948; Rhea 36703, 36704, 36705, 36706; also called (2S,5S)-5-carboxymethylproline cyclo-ligase (AMP-forming)
unnamed reaction (rxn46441): H2O + ATP + dihydrocorphinate + 3 Donor-H2 <=> ADP + Phosphate + 3 Acceptor + factor F430 seco-precursor. EC 6.3.3.7; MetaCyc RXN-8061; not balanced as written (CPDFORMERROR)